Organism: Thermobifida fusca (strain YX)

Sub-pathway: AMP from ADP
Step 1 of 1: Adenylate kinase, gene adk (Tfu_2625), UniProt Q47LL4, EC 2.7.4.3
  AMP + ATP = 2 ADP [RHEA:12973]
  Location: Cytoplasm
  Function: Catalyzes the reversible transfer of the terminal phosphate group between ATP and AMP. Plays an important role in cellular energy homeostasis and in adenine nucleotide metabolism.
  Evidence for the pathway: by sequence model

Sub-pathway: AMP from adenine
Step 1 of 1: Adenine phosphoribosyltransferase, gene apt (Tfu_2091), UniProt Q47N45, EC 2.4.2.7
  AMP + diphosphate = 5-phospho-alpha-D-ribose 1-diphosphate + adenine [RHEA:16609]
  Location: Cytoplasm
  Evidence for the pathway: by sequence model

Pathway: AMP biosynthesis via salvage pathway (purine metabolism) in Thermobifida fusca (strain YX).
